Reaction: Phosphatidyl 1D myo inositol 3 4 bisphosphate (yeast specific) + 100 ADP = 100 ATP + Phosphatidyl 1D myo 3 inositol (yeast specific)
Not balanced or not checked.
Compounds:
- Phosphatidyl 1D myo inositol 3 4 bisphosphate (yeast specific) (MNXM12649; biggM:ptd134bp_SC)
- ADP (MNXM40333; chebi:456216), C10H12N5O10P2, charge -3, SMILES NC1=NC=NC2=C1N=CN2[C@@H]1O[C@H](COP(=O)([O-])OP(=O)([O-])[O-])[C@@H](O)[C@H]1O
- ATP (MNXM3; chebi:30616), C10H12N5O13P3, charge -4, SMILES NC1=NC=NC2=C1N=CN2[C@@H]1O[C@H](COP(=O)([O-])OP(=O)([O-])OP(=O)([O-])[O-])[C@@H](O)[C@H]1O
- Phosphatidyl 1D myo 3 inositol (yeast specific) (MNXM5893; biggM:ptd3ino_SC)

The same reaction in each source database:
- BiGG: ADP C10H12N5O10P2 + H+ + 0.01 Phosphatidyl 1D myo inositol 3 4 bisphosphate  yeast specific C4140H7444O1900P300 = ATP C10H12N5O13P3 + 0.01 Phosphatidyl 1D myo 3 inositol  yeast specific C4140H7544O1600P200

Names: Phosphatidylinositol 3 phosphate 4 kinase (yeast specific)

Source identifiers: BiGG PI3P4K_SC
MetaNetX MNXR143282
